ZDBF2 (Homo sapiens): relations recorded in Comparative Toxicogenomics Database
Pathway Commons computed the links between genes from records about chemicals. Many just mean that two genes share a chemical or a treatment in the cited papers.

ZDBF2 has its expression controlled by NOG [PMID 27188386]; PPARA [PMID 19710929].
ZDBF2 is affected by acrolein [PMID 32699268]; alpha-pinene [PMID 32699268]; benzo[a]pyrene [PMID 27901495]; bisphenol A [PMID 31715268]; cyclosporin A [PMID 20106945]; dioxygen [PMID 24236059]; dorsomorphin [PMID 27188386]; doxorubicin [PMID 29803840]; entinostat [PMID 27188386]; lead(0) [PMID 28903495]; methyl methanesulfonate [PMID 23649840]; methylmercury chloride [PMID 28001369]; nickel atom [PMID 23195993]; ozone [PMID 32699268]; perfluorooctane-1-sulfonic acid [PMID 27153767]; phenylmercury acetate [PMID 26272509, 27188386]; pirinixic acid [PMID 19710929]; ribonucleotide; sodium arsenite [PMID 34032870]; trichostatin A [PMID 24935251]; valproic acid [PMID 23179753, 24935251, 25979313, 29154799]; volatile organic compound [PMID 32699268].